DUMP biosynthesis in Syntrophus aciditrophicus (strain SB)

Class: Pyrimidine metabolism

Sub-pathway: dUMP from dCTP (dUTP route)
Step 2 of 2: Deoxyuridine 5'-triphosphate nucleotidohydrolase, gene dut (SYNAS_26680), UniProt Q2LWT5, EC 3.6.1.23
  dUTP + H2O = dUMP + diphosphate + H(+) [RHEA:10248]
  Cofactors: Mg(2+)
  Evidence for the pathway: by sequence model
